Organism: Rickettsia montanensis

Sub-pathway: (S)-tetrahydrodipicolinate from L-aspartate
Step 3 of 4: 4-hydroxy-tetrahydrodipicolinate synthase, gene dapA, UniProt Q9AKQ3, EC 4.3.3.7
  L-aspartate 4-semialdehyde + pyruvate = (2S,4S)-4-hydroxy-2,3,4,5-tetrahydrodipicolinate + H2O + H(+) [RHEA:34171]
  Location: Cytoplasm
  Evidence for the pathway: by sequence model

Pathway: L-lysine biosynthesis via DAP pathway (amino-acid biosynthesis) in Rickettsia montanensis.
